Organism: Escherichia coli K-12
EC: 4.1.1.85

## Function
Involved in catalytic activity. Catalyzes the decarboxylation of 3-keto-L-gulonate-6-P into L-xylulose-5-P. May be involved in the utilization of 2,3- diketo-L-gulonate.

## Reactions catalysed
2,3-Diketo-L-gulonate + Hydrogen Ion => Carbon dioxide + Xylulose 5-phosphate
3-keto-L-gulonate 6-phosphate + Hydrogen Ion => L-xylulose -5-phosphate + Carbon dioxide

Enzyme or complex: 3-keto-L-gulonate 6-phosphate decarboxylase (3-keto-L-gulonate-6-phosphate decarboxylase sgbH, sgbH, UniProt P37678)